Oligosaccharides
Mesocricetus auratus, Comparative Toxicogenomics Database, MeSH D009844

Interactions in context:
- Oligosaccharides inhibits the reaction [[Sucrose co-treated with Dietary Fats] results in increased expression of ALT protein] (PMID 31181236)
- Oligosaccharides inhibits the reaction [[Sucrose co-treated with Dietary Fats] results in decreased secretion of INS protein] (PMID 31181236)

Effects on cell and tissue processes:
- Oligosaccharides inhibits the reaction [[Sucrose co-treated with Dietary Fats] results in increased cholesterol biosynthetic process], in Serum (PMID 31181236)
- Oligosaccharides inhibits the reaction [[Sucrose co-treated with Dietary Fats] results in increased lipid biosynthetic process], in Liver (PMID 31181236)
- Oligosaccharides inhibits the reaction [[Sucrose co-treated with Dietary Fats] results in increased triglyceride biosynthetic process], in Serum (PMID 31181236)
